Molecular Characterization of the Peripheral Airway Field of Cancerization in Lung Adenocarcinoma
Molecular Characterization of the Peripheral Airway Field of Cancerization in Lung Adenocarcinoma. Jun-Chieh J. Tsay, et al. PLoS One. 2015;10(2):e0118132. PMC4338284, F4

IPA was used to generate a network of molecules from mRNA and miRNA that were significantly different in peripheral airway field of cancerization in lung cancer patients compared to smoker controls. This composite network merge three top networks based on “network score,” which converges on the ERK/MAPk pathway: specifically merging on Extracellular signal-related kinases 1 and 2 (ERK1/2), c-Jun N-terminal kinases (JNKs), and p38 kinases subfamily. Red is up-regulated and Green is down-regulated.

Automatic matches of the figure's words to Homo sapiens gene names (unchecked): DAG1, RND3, AIP, ELOVL1, B4GALT1, FERMT2, PLIN3, USP14, MAP2, MAP2K1, DIAPH2, DUSP4, IFRD1, HEY1, TUSC2
